Organism: Homo sapiens

Complexes listed under this subunit:
[this subunit] [Guide2Pharma; PMID 18710417, 14550283, 17628210]

Subunit: UTS2B